AGN 194204
Homo sapiens, Comparative Toxicogenomics Database, MeSH C430898

AGN 194204 results in decreased expression of protein:
- CCNB1, CCNE1, CDK1, CDK4, CDK6, EGFR, FOSL1, MAPK3, MAPK4, MET (PMID 15318936)
- CCNA2, MYC (PMID 21080969)

AGN 194204 results in increased activity of protein:
- CASP3, CASP7 (PMID 16000583)
- RXRA (PMID 27894914)

AGN 194204 results in increased stability of protein:
- CDKN1B (PMID 11348869)

AGN 194204 results in increased expression of mRNA:
- SCD (PMID 11397803)

Interactions in context:
- [AGN 194204 co-treated with IGFBP3 protein] results in increased activity of CASP3 protein (PMID 16000583)
- [AGN 194204 co-treated with IGFBP3 protein] results in increased activity of CASP7 protein (PMID 16000583)
- AGN 194204 inhibits the reaction [[[PDGFB protein binds to PDGFB protein] which co-treated with INS protein] results in increased expression of CCNA2 protein] (PMID 11348869)
- AGN 194204 inhibits the reaction [[[PDGFB protein binds to PDGFB protein] which co-treated with INS protein] results in increased expression of CCND1 protein] (PMID 11348869)
- CREBBP protein inhibits the reaction [AGN 194204 results in decreased expression of CDK1 protein] (PMID 21080969)
- NCOA1 protein inhibits the reaction [AGN 194204 results in decreased expression of CDK1 protein] (PMID 21080969)
- CREBBP protein inhibits the reaction [AGN 194204 results in decreased expression of CDK4 protein] (PMID 21080969)
- NCOA1 protein inhibits the reaction [AGN 194204 results in decreased expression of CDK4 protein] (PMID 21080969)
- AGN 194204 inhibits the reaction [[[PDGFB protein binds to PDGFB protein] which co-treated with INS protein] results in decreased expression of CDKN1B protein] (PMID 11348869)
- AGN 194204 inhibits the reaction [CREBBP protein binds to EGFR promoter] (PMID 21080969)
- CREBBP affects the susceptibility to AGN 194204 (PMID 21080969)
- CREBBP protein inhibits the reaction [AGN 194204 results in decreased expression of EGFR protein] (PMID 21080969)
- CREBBP protein inhibits the reaction [AGN 194204 results in decreased expression of MAPK3 protein] (PMID 21080969)
- CREBBP protein inhibits the reaction [AGN 194204 results in decreased expression of MYC protein] (PMID 21080969)
- AGN 194204 inhibits the reaction [NCOA1 protein binds to EGFR promoter] (PMID 21080969)
- NCOA1 protein inhibits the reaction [AGN 194204 results in decreased expression of EGFR protein] (PMID 21080969)
- AGN 194204 inhibits the reaction [[[PDGFB protein binds to PDGFB protein] which co-treated with INS protein] results in increased phosphorylation of RB1 protein] (PMID 11348869)
- NCOA1 protein inhibits the reaction [AGN 194204 results in decreased expression of MAPK3 protein] (PMID 21080969)
- NCOA1 protein inhibits the reaction [AGN 194204 results in decreased expression of MYC protein] (PMID 21080969)
- NCOA1 affects the susceptibility to AGN 194204 (PMID 21080969)
- AGN 194204 binds to and results in increased activity of RXRA protein (PMID 16178010)
- RXRA protein results in increased susceptibility to AGN 194204 (PMID 15318936)
- AGN 194204 binds to and results in increased activity of RXRB protein (PMID 16178010)
- AGN 194204 binds to and results in increased activity of RXRG protein (PMID 16178010)

Effects on cell and tissue processes:
- AGN 194204 inhibits the reaction [[[PDGFB protein binds to PDGFB protein] which co-treated with INS protein] results in increased positive regulation of DNA biosynthetic process], in Coronary Vessels, Muscle, Smooth, Vascular, Cells, Cultured (PMID 11348869)
- AGN 194204 inhibits the reaction [[[PDGFB protein binds to PDGFB protein] which co-treated with INS protein] results in increased positive regulation of G1/S transition of mitotic cell cycle], in Coronary Vessels, Muscle, Smooth, Vascular, Cells, Cultured (PMID 11348869)
